MitN, Class I methyltransferase (MITE MITE0000539; uniprot Q9X5Q8, genpept AAD28458.1)

Cofactors: SAM
Dedicated aziridine N-methyltransferase of mitomycin biosynthesis, SAM-dependent. Methylates the aziridine N-H of C9a-hydroxy and C9a-methoxy aziridinomitosanes. Experiments used S. caespitosus ATCC 27422. mitomycin cluster BGC0000915 (AF127374.2) exists but is retired in MIBiG 4.0

Reaction 1: methylation. N-methylation of the aziridine nitrogen of aziridinomitosanes
  COC1=C(C)C(=O)C2=C(C1=O)[C@@H](COC(N)=O)[C@@]1(O)[C@H]3N[C@H]3CN21 => COC1=C(C)C(=O)C2=C(C1=O)[C@@H](COC(N)=O)[C@@]1(O)[C@@H]3[C@H](CN21)N3C (C9a-hydroxy substrate 3 to 4; the product is then C9a-O-methylated by MitM) [intermediate]
  COC1=C(C)C(=O)C2=C(C1=O)[C@@H](COC(N)=O)[C@@]1(OC)[C@H]3N[C@H]3CN21 => COC1=C(C)C(=O)C2=C(C1=O)[C@@H](COC(N)=O)[C@@]1(OC)[C@@H]3[C@H](CN21)N3C (C9a-methoxy substrate, mitomycin A (1) to mitomycin F (5)) [intermediate]
  reaction SMARTS: [#6:1]-[#8:2]-[#6:3]1-[#6:10](=[#8:11])-[#6:9]2-[#6@:12](-[#6@@:18]3(-[#7:24](-[#6:8]=2-[#6:6](=[#8:7])-[#6:4]=1-[#6:5])-[#6:23]-[#6@:22]1-[#6@@:20]-3\[#7:21]\1)/[#8:19])\[#6:13]-[#8:14]-[#6:15](=[#8:17])-[#7:16]>>[#6:1]-[#8:2]-[#6:3]1-[#6:10](=[#8:11])-[#6:9]2-[#6@:12](-[#6@@:18]3(-[#7:24](-[#6:8]=2-[#6:6](=[#8:7])-[#6:4]=1-[#6:5])-[#6:23]-[#6@:22]1-[#6@@:20]-3\[#7:21]\1-[#6])/[#8:19])\[#6:13]-[#8:14]-[#6:15](=[#8:17])-[#7:16]
  evidence: In vitro assay, Knock-out studies; doi:10.1021/jacs.6c02250

References: doi:10.1021/jacs.6c02250